OptFlux repository model iOG654: Nitrogen metabolism
Organism: Natronomonas pharaonis
3 reactions.
The model file names no subsystems; reactions are grouped by the subsystem or pathway that their identifiers have in BiGG, VMH, KEGG or MetaCyc, so a group may be only a fragment of its pathway.

reaction | equation | compartment | EC | gene rule | PMID
R00783: Ferrocytochrome-c:oxygen oxidoreductase | Nitrite + Ferrocytochrome c + H+ => Nitric oxide + H2O + Ferricytochrome c | intracellular | - | - | -
R00790: Ammonia:ferredoxin oxidoreductase | Nitrite + 6 Reduced ferredoxin + H+ => NH3 + 2 H2O + 6 Oxidized ferredoxin | intracellular | - | - | -
R01395: ATP:carbamate phosphotransferase | ATP + Carbamate => ADP + Carbamoyl phosphate | intracellular | - | - | -